Complex: AQP-1 regulatory complex
Organism: Rattus norvegicus
Source: CORUM 5.0

Subunits:
Aqp1
Clcn2
Gnai3
Kcnj8
Pla2g2a